Reaction: L-alanine [side 1] + L-histidine [side 2] + Na(+) [side 1] = L-alanine [side 2] + L-histidine [side 1] + Na(+) [side 2]
Mass and charge balanced. Transport between compartments.
Compounds:
- L-alanine (MNXM1105732; chebi:57972), C3H7NO2, charge 0, SMILES C[C@H]([NH3+])C(=O)[O-]
- L-histidine (MNXM1107769; chebi:57595), C6H9N3O2, charge 0, SMILES [NH3+][C@@H](CC1=CNC=N1)C(=O)[O-]
- Na(+) (MNXM27; chebi:29101), Na, charge 1, SMILES [Na+]

The same reaction in each source database:
- BiGG: L-Alanine [cytosol] + Sodium [cytosol] + L-Histidine [extracellular] = L-Histidine [cytosol] + L-Alanine [extracellular] + Sodium [extracellular]
- VMH: Sodium [extracellular] + L-alanine [extracellular] + L-histidine [cytosol] => Sodium [cytosol] + L-alanine [cytosol] + L-histidine [extracellular]

Names: Y+LAT2 Utilized transport

Source identifiers: BiGG r1920, VMH r1920
MetaNetX MNXR105832
